Prevalence of activation in EGFR and representative intermediate effectors in Akt/mTOR-mediated pathway evaluated by immunohistochemistry
Mammalian target of rapamycin: a central node of complex signaling cascades. Yoh Dobashi, et al. Int J Clin Exp Pathol. 2011 Jun 20;4(5):476-495. PMC3127069, F7

Prevalence of activation in EGFR and representative intermediate effectors in Akt/mTOR-mediated pathway evaluated by immunohistochemistry. The values indicate positive ratios in total cases of non-small cell carcinoma (A) and in the cases harboring mutated EGFR (B). Abbreviations: EGFR, epidermal growth factor; mTOR, mammalian target of rapamycin; rS6, 40S ribosomal protein S6.
